MNXR173019: UDP-glucose--hexose-1-phosphate uridylyltransferase

Reaction: GalT-UMP + alpha-D-galactose 1-phosphate = GalT + UDP-alpha-D-galactose
Not balanced or not checked.
Compounds:
- GalT-UMP (MNXM1100281; sabiorkM:31367)
- alpha-D-galactose 1-phosphate (MNXM1364213; chebi:58336), C6H11O9P, charge -2, SMILES O=P([O-])([O-])O[C@H]1O[C@H](CO)[C@H](O)[C@H](O)[C@H]1O
- GalT (MNXM1100282; sabiorkM:31368)
- UDP-alpha-D-galactose (MNXM1104754; chebi:66914), C15H22N2O17P2, charge -2, SMILES O=C1C=CN([C@@H]2O[C@H](COP(=O)([O-])OP(=O)([O-])O[C@H]3O[C@H](CO)[C@H](O)[C@H](O)[C@H]3O)[C@@H](O)[C@H]2O)C(=O)N1
EC numbers: 2.7.7.12 (UDP-glucose--hexose-1-phosphate uridylyltransferase)

The same reaction in each source database:
- SABIO-RK 15249: D-Galactose 1-phosphate + GalT-UMP = UDPgalactose + GalT
